D-Idose (cpd03882) in ModelSEED biochemistry

formula C6H12O6, charge 0, mass 180.0; SMILES OC[C@H]1OC(O)[C@@H](O)[C@H](O)[C@H]1O; InChIKey WQZGKKKJIJFFOK-YIDFTEPTSA-N

Synonyms: D-ido-Hexose; D-ido-hexose; D-idopyranose; IDOSE; idopyranose

KEGG C06466; MetaCyc IDOSE, Idopyranose

Formed in:
- H2O [inside] + ATP [inside] + D-Idose [outside] => ADP [inside] + Phosphate [inside] + H+ [inside] + D-Idose [inside] (rxn18460, EC 3.6.3.17)
- D-Idose [outside] <=> D-Idose [inside] (rxn29471)
- H+ [outside] + D-Idose [outside] <=> H+ [inside] + D-Idose [inside] (rxn29644)
Consumed in:
- D-Idose <=> aldehydo-D-idose (rxn40680)